Automatic matches of the figure's words to Homo sapiens gene names (unchecked): RAD51D, LARGE1, FANCG, FUS

Caption: Model of spontaneous hprt mutational outcome in wild-type, rad51d and fancg mutant cells during replication. Each panel represents one of the three genotypes: wild type, rad51d and fancg. On the right in each panel are shown the potential mutational outcomes due to a replication fork encountering a polymerase-blocking lesion (upper fork) or a single-strand break or gap such as a repair intermediate (lower fork). Arrows represent the options for resolving each situation, leading to the viable or lethal mutagenic events. Upper panel: In wild-type cells, there are two major outcomes (large green arrows): translesion synthesis (TLS) bypasses fork blocking lesions (sometimes leading to base substitution, ‘m’), and homologous recombination (HR) restarts broken replication forks and prevents mutations. Middle panel: The HR-defective rad51d cells, which are presumed to have normal TLS, inefficiently restart broken forks in an error-free manner, but retain efficient NHEJ activity, as evidenced by a high frequency and proportion of small-sized (non-lethal) deletions (large red arrow). NHEJ acts on replication-associated DSBs that arise when replication forks break and free-ends persist as replication continues. Lower panel: In the fancg cells, the reduced absolute number of base substitutions and small deletions, along with the increased rate of gene amplification, suggest diminished TLS and HR, as well as the loss of NHEJ activity that produces deletions that are recoverable in the hprt mutagenesis assay (as in rad51d cells). The predominant events in fancg cells appear to be inviable deletions or rearrangements (large red arrow).
Paper: Disparate contributions of the Fanconi anemia pathway and homologous recombination in preventing spontaneous mutagenesis. John M. Hinz, et al. Nucleic Acids Res. 2007 Jun;35(11):3733-3740. PMC1920256, F3
Pathway figure: Model of spontaneous hprt mutational outcome in wild-type, rad51d and fancg mutant cells during replication
